Cascade Blue
organism not stated, Comparative Toxicogenomics Database, MeSH C066850

Interactions in context:
- ABCG2 protein affects the transport of Cascade Blue (PMID 32473861)
